Candidate Homo sapiens genes, from OCR of the figure and alias matching: IL1B, TLR4, TRADD, MYD88, TRAF6, TAB2, TAB3, GSK3B, GAPDH, RPS3, TRAF2, NLRP3

Caption: Diagram summarizing the effects of effector proteins on inflammatory signaling pathways in host cells. The nuclear factor-κB (NF-κB) and mitogen-activated protein kinase (MAPK) pathways are two main pro-inflammatory signaling pathways targeted and modulated by effector proteins translocated from EPEC into the host cells via the T3SS for immune subversion. Tir spans the host cell membrane with two predicted transmembrane (TM) domains. The central extracellular intimin-binding domain (IBD) is essential for binding to intimin. The phosphorylation of Tyr483/Tyr511 and Tyr 454 recruits SHP1/2 and PI3K, respectively. NleE stabilizes IκB by inactivating TAB2 and TAB3. NleC cleaves the NF-κB subunits and minimizes the activity of p300 and RPS3. NleH1/NleH2 control the activity of RPS3, which confers regulatory specificity on NF-κB-mediated gene expression. NleA blocks NLRP3 inflammasome activation downstream of the NF-κB pathway. NleD directly cleaves p38 and JNK, which are involved in the MAPK signaling pathway. These two pathways are not separated but are linked by certain intermediate proteins, such as TAK1, which means that a more extensive modulatory effect on inflammation may be present. See the text for explanation.
Paper: Modulation of host signaling in the inflammatory response by enteropathogenic Escherichia coli virulence proteins. Xiaonan Zhuang, et al. Cell Mol Immunol. 2017 Mar;14(3):237-244. PMC5360883, F1
Pathway figure: Diagram summarizing the effects of effector proteins on inflammatory signaling pathways in host cells
